Organism: Homo sapiens
Cofactors: Iron, Ascorbic acid
EC: 1.14.11.18

Reactions catalysed:
Phytanoyl-CoA + Oxoglutaric acid + Oxygen => 2-Hydroxyphytanoyl-CoA + Succinic acid + Carbon dioxide

Function:
Converts phytanoyl-CoA to 2-hydroxyphytanoyl-CoA.

Enzyme or complex: Phytanoyl-CoA dioxygenase, peroxisomal (PHYH, UniProt O14832)